Reaction: Kanamycin + Adenosine 5-O-(3-thiotriphosphate) <-> ADP + Kanamycin 3'-(gamma-S)phosphate (SABIO-RK)
MetaNetX Reaction: MNXR144457

unknown prokaryotic organism: kanamycin kinase (EC 2.7.1.95). Source: Fluorinated aminoglycosides and their mechanistic implication for aminoglycoside 3`-phosphotransferases from Gram-negative bacteria (PMID 14992574).
  Kanamycin + Adenosine 5-O-(3-thiotriphosphate) => Kanamycin 3'-(gamma-S)phosphate + ADP; recombinant; pH 7, 22 °C; kcat 0.02 ± 0.001 s^-1, concentration(unknown compound) 5e-07 M, concentration(Adenosine 5-O-(3-thiotriphosphate)) 4e-05 to 0.00032 M, concentration(Kanamycin) 2e-05 M, Km(Adenosine 5-O-(3-thiotriphosphate)) 9.909e-05 ± 2.34e-06 M
  Kanamycin + Adenosine 5-O-(3-thiotriphosphate) => Kanamycin 3'-(gamma-S)phosphate + ADP; recombinant; pH 7, 22 °C; concentration(Adenosine 5-O-(3-thiotriphosphate)) 4e-05 to 0.00032 M, Km(Adenosine 5-O-(3-thiotriphosphate)) 6.155e-05 ± 1.113e-05 M, concentration(Kanamycin) 2e-05 M, concentration(unknown compound) 5e-07 M, kcat 0.02 ± 0.001 s^-1